MNXR153573: Sucrose 6-phosphate fructohydrolase

Reaction: D-fructose (MNXM1363862) + D-glucose 6-phosphate (MNXM1364111) = sucrose 6(F)-phosphate (MNXM725918) + H2O (WATER)
Mass and charge balanced.
Compounds:
- D-fructose (MNXM1363862; chebi:37721), C6H12O6, charge 0, SMILES OC[C@H]1OC(O)(CO)[C@@H](O)[C@@H]1O
- D-glucose 6-phosphate (MNXM1364111; chebi:61548), C6H11O9P, charge -2, SMILES O=P([O-])([O-])OC[C@H]1OC(O)[C@H](O)[C@@H](O)[C@@H]1O
- sucrose 6(F)-phosphate (MNXM725918; chebi:57723), C12H21O14P, charge -2, SMILES O=P([O-])([O-])OC[C@H]1O[C@@](CO)(O[C@H]2O[C@H](CO)[C@@H](O)[C@H](O)[C@H]2O)[C@@H](O)[C@@H]1O
- H2O (WATER; mnx:WATER), H2O, charge 0, SMILES [H]O[H]
EC numbers: 3.2.1.26 (beta-fructofuranosidase)

The same reaction in each source database:
- ModelSEED rxn02760 (Sucrose 6-phosphate fructohydrolase; R03921; beta-fructofuranosidase): H2O + 6-Phosphosucrose = D-glucose-6-phosphate + D-Fructose
- ModelSEED rxn30018 (beta-fructofuranosidase; FFSD; Sucrose 6-phosphate fructohydrolase): H2O + 6-Phosphosucrose = D-glucose-6-phosphate + D-Fructose
